# RPA4
Type: protein
Organism: Homo sapiens
Identifier: Q13156
Protein name: Replication protein A 30 kDa subunit

Curated causal relations that act on it:
1. RAD23B (Lysine-specific demethylase RAD23B) up-regulates the activity of RPA4 by binding.
  Evidence (PMID 24086043): GG-NER is initiated by the GG-NER specific factor XPC-RAD23B, in some cases with the help of UV-DDB (UV-damaged DNA-binding protein). TC-NER is initiated by RNA polymerase stalled at a lesion with the help of TC-NER specific factors CSA, CSB, and XAB2. Both pathways require the core NER factors to complete the excision process The core NER dual incision reaction has been reconstituted in vitro with purified factors using XPC-RAD23B, TFIIH, XPA, RPA, XPG, and ERCC1-XPF (Aboussekhra et al. 1995; Mu et al. 1995; Araujo et al. 2000). The core NER dual incision reaction has been reconstituted in vitro with purified factors using XPC-RAD23B, TFIIH, XPA, RPA, XPG, and ERCC1-XPF (Aboussekhra et al. 1995; Mu et al. 1995; Araujo et al. 2000). Functional studies revealed that XPC-RAD23B is the initial damage recognition factor in this system, as the presence of XPC-RAD23B is required for assembly of the other core NER factors and progression through the NER pathway both in vitro and in vivo